MNXR164792: reaction in the MetaNetX namespace

Reaction: ergosta-8,25(27)-dienol + CO2 = H(+) + 4alpha-carboxy-ergosta-8,25(27)-dienol
Mass and charge balanced.
Compounds:
- ergosta-8,25(27)-dienol (MNXM114509; metacycM:CPD-14891), C28H46O, charge 0, SMILES C=C(C)[C@@H](C)CC[C@@H](C)[C@H]1CC[C@H]2C3=C(CC[C@]12C)[C@@]1(C)CC[C@H](O)C[C@@H]1CC3
- CO2 (MNXM13; chebi:16526), CO2, charge 0, SMILES O=C=O
- H(+) (MNXM1; mnx:PROTON), H, charge 1, SMILES [H+]
- 4alpha-carboxy-ergosta-8,25(27)-dienol (MNXM819360; metacycM:CPD-22099), C29H45O3, charge -1, SMILES C=C(C)[C@@H](C)CC[C@@H](C)[C@H]1CC[C@H]2C3=C(CC[C@]12C)[C@@]1(C)CC[C@H](O)[C@@H](C(=O)[O-])[C@@H]1CC3
EC numbers: 4.1.1

The same reaction in each source database:
- MetaCyc RXN-20412: 4alpha-carboxy-ergosta-8,25(27)-dienol + H+ => ergosta-8,25(27)-dienol + CO2
